Curated chemical-gene interactions, Comparative Toxicogenomics Database
Organism: Homo sapiens

Interactions in context:
- [Estrogens, Conjugated (USP) co-treated with the compound] results in decreased expression of CRP protein (PMID 15990257)

Compound: nomegestrol acetate (MeSH C038501)
